MNXR173587: R08783

Reaction: S-adenosyl-L-homocysteine (MNXM1102167) + plastoquinone-9 (MNXM732531) = S-adenosyl-L-methionine (MNXM1363767) + 2-methyl-6-(all-trans-nonaprenyl)benzene-1,4-diol (MNXM1370220)
Not balanced or not checked.
Compounds:
- S-adenosyl-L-homocysteine (MNXM1102167; chebi:57856), C14H20N6O5S, charge 0, SMILES NC1=NC=NC2=C1N=CN2[C@@H]1O[C@H](CSCC[C@H]([NH3+])C(=O)[O-])[C@@H](O)[C@H]1O
- plastoquinone-9 (MNXM732531; chebi:28377), C53H80O2, charge 0, SMILES CC(C)=CCC/C(C)=C/CC/C(C)=C/CC/C(C)=C/CC/C(C)=C/CC/C(C)=C/CC/C(C)=C/CC/C(C)=C/CC/C(C)=C/CC1=CC(=O)C(C)=C(C)C1=O
- S-adenosyl-L-methionine (MNXM1363767; chebi:59789), C15H23N6O5S, charge 1, SMILES C[S+](CC[C@H]([NH3+])C(=O)[O-])C[C@H]1O[C@@H](N2C=NC3=C2N=CN=C3N)[C@H](O)[C@@H]1O
- 2-methyl-6-(all-trans-nonaprenyl)benzene-1,4-diol (MNXM1370220; chebi:75402), C52H80O2, charge 0, SMILES CC(C)=CCC/C(C)=C/CC/C(C)=C/CC/C(C)=C/CC/C(C)=C/CC/C(C)=C/CC/C(C)=C/CC/C(C)=C/CC/C(C)=C/CC1=CC(O)=CC(C)=C1O
EC numbers: 2.1.1.-

The same reaction in each source database:
- ModelSEED rxn15786 (R08783): S-Adenosyl-L-methionine + 2-Methyl-6-solanyl-1,4-benzoquinol = S-Adenosyl-homocysteine + 3 H+ + Plastoquinone A
